Organism: Photobacterium profundum SS9
Source: RegPrecise 3
Regulator type: Transcription factor
Regulation mode: repressor
Size: 6 genes in 6 operons
Method: comparative genomics reconstruction; positions are relative to the first gene's start codon

Regulated operons:
- plsC. Site: AGCGAACGCTTGTACGCT at -30 (score 5.2). Genes: plsC (PBPRA0468): 1-acyl-sn-glycerol-3-phosphate acyltransferase (EC 2.3.1.51).
- hyIII. Site: AGCTTACACGTGTACCCT at -71 (score 5.7). Genes: hyIII (PBPRA3584): COG1272: Predicted membrane protein hemolysin III homolog.
- fadL. Sites: AGAGTACAGTTGAACGCT at -222 (score 4.8); CAGGTACACATGTACGCT at -190 (score 4.5). Genes: fadL (PBPRA0957): Long-chain fatty acid transport protein.
- lcfH. Site: AGCTTACAAGTGTAAGCT at -35 (score 6.3). Genes: lcfH (PBPRA0424): putative long-chain-fatty-acid--CoA ligase (EC 6.2.1.3).
- OLE1. Site: AGCGCACACATGTACGCT at -38 (score 5.4). Genes: OLE1 (PBPRB0742): Fatty acid desaturase (EC 1.14.19.1).
- fabA. Site: AGCGTACACGTGTACGCT at -56 (score 6.5). Genes: fabA (PBPRA1773): 3-hydroxydecanoyl-[acyl-carrier-protein] dehydratase (EC 4.2.1.60).

Regulon: FabR regulon
Biological process: Fatty acid biosynthesis
Effector: Unsaturated acyl-ACP; Unsaturated acyl-CoA
Regulator family: TetR
Regulator locus tag: PBPRA3467
Regulog: FabR - Vibrionales
